Organism: Oryza sativa

Steps in order:

(1) Acyl-[acyl-carrier-protein]--UDP-N-acetylglucosamine O-acyltransferase
UDP-GlcNAc → UDP-3-O-(3-hydroxymyristoyl)-N-acetylglucosamine + a holo-(acp)
Takes place in: cytosol
Enzyme or catalyst: bacterial transferase hexapeptide domain containing protein (LOC_OS01G52400.1) (Os01g0722100), acyl-[acyl-carrier-protein]-UDP-N-acetylglucosamine O-acyltransferase activity (EC 2.3.1.129)
UDP-N-acetyl-D-glucosamine is converted into UDP-3-O-(3-hydroxymyristoyl)-N-acetylglucosamine by enzymatic activity of Acyl-[acyl-carrier-protein]--UDP-N-acetylglucosamine O-acyltransferase.
Where:
  UDP-GlcNAc = UDP-N-acetyl-alpha-D-glucosamine(2-)
  UDP-3-O-(3-hydroxymyristoyl)-N-acetylglucosamine = UDP-3-O-(3-hydroxytetradecanoyl)-N-acetyl-beta-glucosamine
Followed by: step 2

(2) UDP-3-O-(3-hydroxymyristoyl)-N-acetylglucosamine+H2O->UDP-3-O-(3-hydroxymyristoyl)glucosamine+acetate
UDP-3-O-(3-hydroxymyristoyl)-N-acetylglucosamine + H2O → UDP-3-O-(3-hydroxymyristoyl)glucosamine + CH3COO-
Takes place in: cytosol
Where:
  UDP-3-O-(3-hydroxymyristoyl)glucosamine = UDP-3-O-(3-hydroxytetradecanoyl)-D-glucosamine
  CH3COO- = acetic acid
Followed by: step 3

(3) UDP-3-O-(3-hydroxymyristoyl)glucosamine->UDP-2,3-bis(3-hydroxymyristoyl)glucosamine+a holo-[acp]
UDP-3-O-(3-hydroxymyristoyl)glucosamine → UDP-2,3-bis(3-hydroxymyristoyl)glucosamine + a holo-(acp)
Takes place in: cytosol
UDP-3-O-(3-hydroxymyristoyl)glucosamine is converted into UDP-2,3-bis(3-hydroxymyristoyl)glucosamine by enzymatic activity of an unknown gene product.
Where:
  UDP-2,3-bis(3-hydroxymyristoyl)glucosamine = UDP-2,3-bis(3-hydroxytetradecanoyl)-D-glucosamine
Followed by: step 4, step 5

(4) H2O+UDP-2,3-bis(3-hydroxymyristoyl)glucosamine->2,3-bis(3-hydroxymyristoyl)-beta-D-glucosaminyl 1-phosphate+UMP
H2O + UDP-2,3-bis(3-hydroxymyristoyl)glucosamine → 2,3-bis(3-hydroxymyristoyl)-beta-D-glucosaminyl 1-phosphate + UMP
Takes place in: cytosol
Where:
  2,3-bis(3-hydroxymyristoyl)-beta-D-glucosaminyl 1-phosphate = lipid X
  UMP = uridine 5'-monophosphate(2-)
Followed by: step 5

(5) Lipid-A-disaccharide synthase
2,3-bis(3-hydroxymyristoyl)-beta-D-glucosaminyl 1-phosphate + UDP-2,3-bis(3-hydroxymyristoyl)glucosamine → lipid A disaccharide + UDP
Takes place in: cytosol
Enzyme or catalyst: lipid-A-disaccharide synthase family protein (LOC_OS01G54900.1) (Os01g0752600), lipid-A-disaccharide synthase activity (EC 2.4.1.182)
2,3-bis(3-hydroxymyristoyl)-?-D-glucosaminyl 1-phosphate is combined with UDP-2,3-bis(3-hydroxymyristoyl)glucosamine by lipid A disaccharide synthase to create lipid-A-disaccharide.
Where:
  lipid A disaccharide = 2,3,2',3'-tetrakis(3-hydroxytetradecanoyl)-alpha-D-glucosaminyl-1,6-beta-D-glucosamine 1-phosphate
Followed by: step 6

(6) Tetraacyldisaccharide 4'-kinase
lipid A disaccharide + ATP → lipid IVA + ADP
Takes place in: cytosol
Enzyme or catalyst: tetraacyldisaccharide 4-kinase (LOC_OS07G01200.1), lipid-A 4'-kinase activity (EC 2.7.1.130)
Lipid A disaccharide is converted into lipid IV A by enzymatic activity of Tetraacyldisaccharide 4'-kinase.

Members (3): LOC_OS07G01200, Os01g0722100, Os01g0752600

Name of the pathway: Lipid-A-precursor biosynthesis
Plant Reactome R-OSA-1119323

Part of: Fatty acid and lipid metabolism

lipid-A-precursor biosynthesis (lipid IVA biosynthesis)
Developed by Gramene.org